MNXR199460: reaction in the MetaNetX namespace

Reaction: an L-lysyl-[L-lysyl-carrier protein] + 2 a (3R)-3-isocyanobutanoyl-[acp] + 2 NADPH = a holo-[L-lysyl-carrier protein] + 2 NADP(+) + 2 a soluble [acyl-carrier protein] + (2S)-2,6-bis[(3R)-3-isocyanobutanamido]hexan-1-ol
Mass and charge balanced.
Compounds:
- an L-lysyl-[L-lysyl-carrier protein] (MNXM1562945; metacycM:L-Lysyl-Lysyl-Carrier-Proteins), C20H39N5O9PS*2, charge 1, SMILES [*]N[C@@H](COP(=O)([O-])OCC(C)(C)[C@@H](O)C(=O)NCCC(=O)NCCSC(=O)[C@@H]([NH3+])CCCC[NH3+])C([*])=O
- a (3R)-3-isocyanobutanoyl-[acp] (MNXM1563091; metacycM:R-3-Isocyanylbutanoyl-ACP), C19H30N4O9PS*2, charge -1, SMILES [*]N[C@@H](COP(=O)([O-])OCC(C)(C)[C@@H](O)C(=O)NCCC(=O)NCCSC(=O)C[C@@H](C)[N+]#[C-])C([*])=O
- NADPH (MNXM738702; chebi:57783), C21H26N7O17P3, charge -4, SMILES NC(=O)C1=CN([C@@H]2O[C@H](COP(=O)([O-])OP(=O)([O-])OC[C@H]3O[C@@H](N4C=NC5=C4N=CN=C5N)[C@H](OP(=O)([O-])[O-])[C@@H]3O)[C@@H](O)[C@H]2O)C=CC1
- a holo-[L-lysyl-carrier protein] (MNXM1563184; metacycM:holo-L-Lysyl-Carrier-Proteins), C14H25N3O8PS*2, charge -1, SMILES [*]N[C@@H](COP(=O)([O-])OCC(C)(C)[C@@H](O)C(=O)NCCC(=O)NCCS)C([*])=O
- NADP(+) (MNXM5; chebi:58349), C21H25N7O17P3, charge -3, SMILES NC(=O)C1=CC=C[N+]([C@@H]2O[C@H](COP(=O)([O-])OP(=O)([O-])OC[C@H]3O[C@@H](N4C=NC5=C4N=CN=C5N)[C@H](OP(=O)([O-])[O-])[C@@H]3O)[C@@H](O)[C@H]2O)=C1
- a soluble [acyl-carrier protein] (MNXM740695; metacycM:ACP), C14H25N3O8PS*2, charge -1, SMILES [*]N[C@@H](COP(=O)([O-])OCC(C)(C)[C@@H](O)C(=O)NCCC(=O)NCCS)C([*])=O
- (2S)-2,6-bis[(3R)-3-isocyanobutanamido]hexan-1-ol (MNXM745248; chebi:194108), C16H26N4O3, charge 0, SMILES [C-]#[N+][C@H](C)CC(=O)NCCCC[C@@H](CO)NC(=O)C[C@@H](C)[N+]#[C-]
EC numbers: 2.3.1.dz

The same reaction in each source database:
- MetaCyc RXN-22665: an L-lysyl-[L-lysyl-carrier protein] + 2 a (3R)-3-isocyanobutanoyl-[acp] + 2 NADPH => (3R)-N-[(2S)-1-hydroxy-6-[(3R)-3-isocyanobutanamido]hexan-2-yl]-3-isocyanobutanamide + a holo-[L-lysyl-carrier protein] + 2 a soluble [acyl-carrier protein] + 2 NADP+
